Receptor: SLC5A3
Organism: Homo sapiens
Protein name: Sodium/myo-inositol cotransporter

Ligands in cell-cell communication lists:
- Phlorizin: listed by MetaLinksDB; metabolite inhibition; score 500
- Sodium: listed by MEBOCOST; metabolite transporter